N-Nitroso-N-ethylurea
KEGG compound C19178

## Properties
- Formula: C3H7N3O2
- Exact mass: 117.0538
- Mol weight: 117.11

## Cross-references
- CAS: 759-73-9
- PubChem: 124489850
